CPD-504 (cpd24552) in ModelSEED biochemistry

formula C4H7O4R, charge 0; SMILES *C(=O)OCC(O)CO

Synonyms: a 1-MAG; a 1-monoacyl-glycerol; a 1-monoglyceride; a monoglyceride

MetaCyc CPD-504

Formed in:
- 1,2-Diacyl-sn-glycerol + Sterols <=> CPD-504 + Steryl-Esters (rxn17480, EC 2.3.1.73)
- H2O + 1,2-Diacyl-sn-glycerol <=> CPD-504 + Fatty-Acids (rxn17773)
- CPD-409 <=> CPD-504 (rxn23712)
Consumed in:
- H2O + CPD-504 <=> Glycerol + Fatty-Acids (rxn17774, EC 3.1.1.23)
- ATP + CPD-504 <=> ADP + H+ + ACYL-SN-GLYCEROL-3P (rxn19065, EC 2.7.1.94)